The network of molecules involved in the control of VPC fate determination and the cell cycle in C
A model of the regulatory network involved in the control of the cell cycle and cell differentiation in the Caenorhabditis elegans vulva. Nathan Weinstein, et al. BMC Bioinformatics. 2015;16:81. PMC4367908, F2

The network of molecules involved in the control of VPC fate determination and the cell cycle in C. elegans . Pointed arrows are positive regulatory interactions, and blunt arrows are negative regulatory interactions. Purple arrows are interactions reported in other organisms, and green arrows are predictions of our model. Orange nodes are part of the Notch pathway, and blue nodes are part of the Ras/MAPK pathway or its targets (LIN-39). Green nodes are CDK/Cyclin complexes, yellow nodes are CDK inhibitors, EFL-1, a transcription factor in white, and protein degradation complexes in gray. The external signals are represented as elongated hexagons, the known transcription factors as ellipses, and other proteins as rounded rectangles.

Automatic matches of the figure's words to Homo sapiens gene names (unchecked): CDK1, APC, CDK2, EFL1, CDK4
